Chlorophyll Biosynthesis

A scenario is the conversion of a defined substrate into a defined product. Each reaction list is pooled over the scenarios named above it and their alternative paths, so a single conversion may use only some of its reactions.

Scenario: Protoporphyrin to Chlorophyllide a (40 paths)
  H2O + ATP + Mg + Protoporphyrin <=> ADP + Phosphate + 3 H+ + Mg-protoporphyrin IX (EC 6.6.1.1)
  S-Adenosyl-L-methionine + Mg-protoporphyrin IX <=> S-Adenosyl-homocysteine + Mg-Protoporphyrin IX 13-monomethyl ester (EC 2.1.1.11)
  NADPH + O2 + H+ + Mg-Protoporphyrin IX 13-monomethyl ester => H2O + NADP + 13(1)-Hydroxy-Mg-protoporphyrin IX 13-monomethyl ester (EC 1.14.13.81)
  NADPH + O2 + H+ + 13(1)-Hydroxy-Mg-protoporphyrin IX 13-monomethyl ester => 2 H2O + NADP + 13(1)-Oxo-Mg-protoporphyrin IX 13-monomethyl ester (EC 1.14.13.81)
  NADPH + O2 + H+ + 13(1)-Oxo-Mg-protoporphyrin IX 13-monomethyl ester => 2 H2O + NADP + Divinylprotochlorophyllide (EC 1.14.13.81)
  2 H+ + Divinylprotochlorophyllide <=> Protochlorophyllide
  H2O + ATP + H+ + Protochlorophyllide <=> ADP + Phosphate + Chlorophyllide (EC 1.18.-.-, 1.3.7.7)
  NADP + Chlorophyllide <=> NADPH + H+ + Protochlorophyllide (EC 1.3.1.33)
  NADPH + H+ + Divinyl chlorophyllide a <=> NADP + Chlorophyllide (EC 1.3.1.75)
  2 H+ + Chlorophyllide + Phytyl diphosphate <=> PPi + Chlorophyll a (EC 2.5.1.62)
  NADP + Divinyl chlorophyllide a <=> NADPH + H+ + Divinylprotochlorophyllide (EC 1.3.1.33)
  NADPH + H+ + Divinylprotochlorophyllide <=> NADP + Protochlorophyllide (EC 1.3.1.75)
  H2O + Mg-Protoporphyrin IX 13-monomethyl ester + A <=> 13(1)-Hydroxy-Mg-protoporphyrin IX 13-monomethyl ester + AH2
  13(1)-Hydroxy-Mg-protoporphyrin IX 13-monomethyl ester + A <=> 13(1)-Oxo-Mg-protoporphyrin IX 13-monomethyl ester + AH2
  13(1)-Oxo-Mg-protoporphyrin IX 13-monomethyl ester + A <=> Divinylprotochlorophyllide + AH2